A mathematical model


Rules and equations
- d(VRC)/dt = RCD / tu
- VB = VP + VRC
- HM1 = VRC / VB
- HM = 100 * HM1
- VIE = HM / ((HMK - HM) * HKM)
- VIB = VIE + 1.5
- VIM = 0.3333 * VIB
- PO2AM1 = {80 if PO2AMB > 80; otherwise PO2AMB}
- HM3 = (PO2AM1 - 40) * HM
- HM4 = PO2AMB - 40
- HM5 = {0 if HM3 + HM4 < 0; otherwise HM3 + HM4}
- HM7 = HM6 - HM5
- RC1 = {0 if HM7 * HM8 * REK + 5e-06 < 0; otherwise HM7 * HM8 * REK + 5e-06}
- RC2 = VRC * RKC * VIM
- RCD = RC1 - RC2 + TRRBC

Parameters
VP = 3.00449; VRC = 2.00439; HMK = 90; HKM = 0.53333; PO2AMB = 150; HM6 = 1850; HM8 = 4.714e-08; REK = 1; RKC = 5.8e-06; TRRBC = 0; tu (ime_unit) = 1 time

This is Guyton1972_RedCells_Viscosity (BioModels MODEL0910928451).

Publication: PMID 4334846

This a model from the article:
Circulation: overall regulation.
Guyton AC, Coleman TG, Granger HJ. Annu Rev Physiol 1972;34:13-46 4334846 ,
Abstract:
No abstract Available
This model was taken from the CellML repository and automatically converted to SBML.
The original model was: Guyton AC, Coleman TG, Granger HJ. (2008) - version02
The original CellML model was created by:
Terkildsen, Jonna,
The University of Auckland
Auckland Bioengineering Institute